Tocopherol Biosynthesis During Fruit Maturation of Different Citrus Species
Regulation of Tocopherol Biosynthesis During Fruit Maturation of Different Citrus Species. Florencia Rey, et al. Front Plant Sci. 2021;12:743993. PMC8526796, F1

Schematic representation of tocopherol biosynthetic pathway in plants. Phytyl-P, phytyl phosphate; G3P, glyceraldehyde 3-phosphate; IPP, isopentenyl diphosphate; DMAPP, dimethylallyl diphosphate; GGPP, geranylgeranyl diphosphate; PPP, phytyl pyrophosphate; L-Tyr, amino acid L-tyrosine; HPP, 4-hydroxyphenylpyruvate; HGA, homogentisate; MPBQ, 2-methyl-6-phytyl-1,4-benzoquinol; DMPBQ, 2,3-dimethyl-6-phytyl-1,4-benzoquinol; VTE5, phytol kinase; VTE6, phytyl-P kinase; DXS, 1-deoxy-D-xylulose-5-phosphate synthase; GGPPS, GGPP synthase; GGDR, GGPP reductase; TAT, tyrosine aminotransferase; HPPD, HPP dioxygenase; VTE2, homogentisate phytyltransferase (HPT); VTE3, MPBQ methyltransferase (MPBQ-MT); VTE1, tocopherol cyclase (TC); VTE4, tocopherol methyltransferase (γ-TMT).

Automatic matches of the figure's words to Homo sapiens gene names (unchecked): INPP5E, CTSL, NLN, GGPS1, SPTA1, HPPD, HPD
